Hbb-y (MGI:MGI:96027)
Organism: Mus musculus
Type: Gene Ontology causal activity model

Annotated activities:
- Hbb-y acts causally upstream of or within negative regulation of transcription by RNA polymerase II (input Hbb-bh0) [mutant phenotype: PMID 17077320]
- Hbb-y acts causally upstream of or within negative regulation of transcription by RNA polymerase II [genetic interaction: PMID 17077320]